# 6-carboxytetrahydropterin synthase
EC 4.1.2.50
Class: Lyases > Carbon-carbon lyases > Aldehyde-lyases
Systematic name: 7,8-dihydroneopterin 3'-triphosphate acetaldehyde-lyase (6-carboxy-5,6,7,8-tetrahydropterin and triphosphate-forming)
Also called: CPH4 synthase; queD (gene name); ToyB; ykvK (gene name)

[Reaction]
7,8-dihydroneopterin 3'-triphosphate + H2O = 6-carboxy-5,6,7,8-tetrahydropterin + acetaldehyde + triphosphate

[Reactions in KEGG]
7,8-Dihydroneopterin 3'-triphosphate + H2O <=> 6-Carboxy-5,6,7,8-tetrahydropterin + Acetaldehyde + Triphosphate (R09959)

[Substrates]
7,8-dihydroneopterin 3'-triphosphate; H2O

[Products]
6-carboxy-5,6,7,8-tetrahydropterin; acetaldehyde; triphosphate

[Pathways]
Folate biosynthesis (map00790)
Metabolic pathways (map01100)

[Comment]
Binds Zn2+. Isolated from the bacteria Bacillus subtilis and Escherichia coli. The reaction is part of the biosynthesis pathway of queuosine.The enzyme from Escherichia coli can also convert 6-pyruvoyl-5,6,7,8-tetrahydropterin and sepiapterin to 6-carboxy-5,6,7,8-tetrahydropterin [2].

[Orthologs]
6-pyruvoyltetrahydropterin/6-carboxytetrahydropterin synthase (queD, ptpS, K01737): human PTS; E. coli queD

[History]
EC 4.1.2.50 created 2012

[References]
Cicmil N and Shi L. Crystallization and preliminary X-ray characterization of queD from Bacillus subtilis, an enzyme involved in queuosine biosynthesis. Acta Crystallogr Sect F Struct Biol Cryst Commun 64:119-22 (2008) PMID:18259064
McCarty RM et al. Escherichia coli QueD is a 6-carboxy-5,6,7,8-tetrahydropterin synthase. Biochemistry 48:2301-3 (2009) PMID:19231875
